# TC 3.D: Oxidoreduction-driven transporters

Oxidoreduction-driven transporters. Transport systems that drive transport of a solute (e.g., an ion) energized by the exothermic flow of electrons from a reduced substrate to an oxidized substrate are included in this subclass. These are found in many prokaryotes as well as mitochondria, chloroplasts and other eukaryotic organelles. In the bacterial domain, lactic acid bacteria such as Lactococcus lactis, facultative anaerobes largely dependent on fermentation, have been shown to possess functional electron transfer chains (Brooijmans et al., 2007; see 3.D.4).

3.D.1  The H+ or Na+-translocating NADH Dehydrogenase (NDH) Family
3.D.2  The Proton-translocating Transhydrogenase (PTH) Family
3.D.3  The Proton-translocating Quinol:Cytochrome c Reductase (QCR) Superfamily
3.D.4  The Proton-translocating Cytochrome Oxidase (COX) Superfamily
3.D.5  The Na+-translocating NADH:Quinone Dehydrogenase (Na-NDH or NQR) Family
3.D.6  The Ion (H+ or Na+)-translocating NADH:Ferredoxin Oxidoreductase (NFO or RNF) Family
3.D.7  The H2:Heterodisulfide Oxidoreductase (HHO) Family
3.D.8  The Na+- or H+-Pumping Formyl Methanofuran Dehydrogenase (FMF-DH) Family
3.D.9  The H+-translocating F420H2 Dehydrogenase (F420H2DH) Family
3.D.10  The Prokaryotic Succinate Dehydrogenase (SDH) Family
3.D.11  The Periplasmic Nitrate Reductase Complex (NAP) Complex Family
3.D.12  The Nitrogen Fixation Complex, FixABCX (FixABCX) Family
3.D.13  The H+ Extruding F420 Dehydrogenase (FPO) Complex Family
3.D.14  The HQNO-bound Alternative Complex III (HAC3) Family
3.D.15  Organohalide Respiration-driven PMF Generation (OH-PMF) Family